MNXR199074: malonyl-CoA:1-methylpyrrolinium malonyltransferase

Reaction: 4-(1-methylpyrrolidin-2-yl)-3-oxobutanoate + 2 CO2 + 2 CoA = 2 malonyl-CoA + 1-methylpyrrolinium + H(+) + H2O
Mass and charge balanced.
Compounds:
- 4-(1-methylpyrrolidin-2-yl)-3-oxobutanoate (MNXM10153; chebi:234325), C9H15NO3, charge 0, SMILES C[NH+]1CCCC1CC(=O)CC(=O)[O-]
- CO2 (MNXM13; chebi:16526), CO2, charge 0, SMILES O=C=O
- CoA (MNXM727276; chebi:57287), C21H32N7O16P3S, charge -4, SMILES CC(C)(COP(=O)([O-])OP(=O)([O-])OC[C@H]1O[C@@H](N2C=NC3=C2N=CN=C3N)[C@H](O)[C@@H]1OP(=O)([O-])[O-])[C@@H](O)C(=O)NCCC(=O)NCCS
- malonyl-CoA (MNXM1106093; chebi:57384), C24H33N7O19P3S, charge -5, SMILES CC(C)(COP(=O)([O-])OP(=O)([O-])OC[C@H]1O[C@@H](N2C=NC3=C2N=CN=C3N)[C@H](O)[C@@H]1OP(=O)([O-])[O-])[C@@H](O)C(=O)NCCC(=O)NCCSC(=O)CC(=O)[O-]
- 1-methylpyrrolinium (MNXM1615; chebi:27435), C5H10N, charge 1, SMILES C[N+]1=CCCC1
- H(+) (MNXM1; mnx:PROTON), H, charge 1, SMILES [H+]
- H2O (WATER; mnx:WATER), H2O, charge 0, SMILES [H]O[H]
EC numbers: 2.3.1; 2.3.1.74 (chalcone synthase)

The same reaction in each source database:
- KEGG R12915 (malonyl-CoA:1-methylpyrrolinium malonyltransferase): 1-Methylpyrrolinium + 2 Malonyl-CoA + H2O <=> 4-(1-Methyl-2-pyrrolidinyl)-3-oxobutanoate + 2 CoA + 2 CO2 + H+
- MetaCyc RXN-22717: 1-methylpyrrolinium + 2 malonyl-CoA + H2O + H+ => 4-(1-methyl-2-pyrrolidinyl)-3-oxobutanoate + 2 coenzyme A + 2 CO2
